Reaction: vellosimine = 16-epivellosimine
Mass and charge balanced.
Compounds:
- vellosimine (MNXM1371242; chebi:18057), C19H20N2O, charge 0, SMILES C/C=C1/CN2C3CC4=C(NC5=CC=CC=C54)[C@@H]2C[C@@H]1[C@H]3C=O
- 16-epivellosimine (MNXM732388; metacycM:16-EPIVELLOSIMINE), C19H20N2O, charge 0, SMILES C/C=C1/CN2C3CC4=C(NC5=CC=CC=C54)[C@@H]2C[C@H]1[C@@H]3C=O

The same reaction in each source database:
- ModelSEED: 16-Epivellosimine = Vellosimine

Names: R05826

Source identifiers: ModelSEED rxn04059
MetaNetX MNXR197953
